GAS3 (SGD:S000004828)
GO-CAM causal activity model. Organism: Saccharomyces cerevisiae S288C.

Annotated activities:
- GAS3 has 1,3-beta-glucanosyltransferase activity [PMID 10769178]
- GAS3 has no recorded biological process [GO_REF:0000015]
Other statements:
- GAS3 (located in fungal-type cell wall) [PMID 15781460]
- GAS3 (located in fungal-type vacuole) [PMID 26928762]
- GAS3 (located in plasma membrane) [PMID 17507646]